ERBB4 (HGNC:3432)
GO-CAM causal activity model. Organism: Homo sapiens.
Gene products: ERBB4

Activities:
1. activity of ERBB4 [direct assay: PMID 12466964]
   is causally upstream of or within ERBB4-ERBB4 signaling pathway [direct assay: PMID 12466964]

2. activity of ERBB4 [direct assay: PMID 9275162]
   is causally upstream of or within ERBB4 signaling pathway [direct assay: PMID 9275162]

3. neuregulin receptor activity, enabled by ERBB4 [direct assay: PMID 9275162]
Other statements:
- ERBB4
- ERBB4 (located in plasma membrane) [direct assay: PMID 9275162]
- ERBB4 signaling pathway
- ERBB4-ERBB4 signaling pathway
- molecular_function
- neuregulin receptor activity
- plasma membrane